MNXR175839: phosphatidylglycerol phospholipase C activity

Reaction: DIACYLGLYCEROL (MNXM1108365) + H(+) (MNXM1) + sn-glycerol 3-phosphate (MNXM66) = L-1-PHOSPHATIDYL-GLYCEROL (MNXM730280) + H2O (WATER)
Mass and charge balanced.
Compounds:
- DIACYLGLYCEROL (MNXM1108365; seedM:cpd26855), C5H6O5*2, charge 0, SMILES [*]C(=O)OCC(CO)OC([*])=O
- H(+) (MNXM1; mnx:PROTON), H, charge 1, SMILES [H+]
- sn-glycerol 3-phosphate (MNXM66; chebi:57597), C3H7O6P, charge -2, SMILES O=P([O-])([O-])OC[C@H](O)CO
- L-1-PHOSPHATIDYL-GLYCEROL (MNXM730280; seedM:cpd27340), C8H12O10P*2, charge -1, SMILES [*]C(=O)OC[C@H](COP(=O)([O-])OC[C@@H](O)CO)OC([*])=O
- H2O (WATER; mnx:WATER), H2O, charge 0, SMILES [H]O[H]

The same reaction in each source database:
- ModelSEED rxn21131 (phosphatidylglycerol phospholipase C activity; RXN-10807.c): H2O + L-1-PHOSPHATIDYL-GLYCEROL = H+ + Glycerol-3-phosphate + DIACYLGLYCEROL
